# penicillin-binding protein 1A (ponA, PA5045); also called mrcA

Organism: Pseudomonas aeruginosa PAO1
Location: Outer Membrane Vesicle
General function: peptidoglycan-based cell wall biogenesis, peptidoglycan biosynthetic process, response to antibiotic
Specific function: penicillin binding, peptidase activity, transferase activity, transferring pentosyl groups, transferase activity, transferring glycosyl groups